Class: enzyme

Ligands:
- CEP-1347 (inhibitor, inhibition, non-selective; pIC50 6.9; human; PMID 29863360)
- GDC-0134 (inhibitor, inhibition; pKi 8.4; human)
- GNE-3511 (inhibitor, inhibition, selective; pKi 9.3; human; PMID 26431428)
- GNE-8505 (inhibitor, inhibition; pKi 9.8; human)
- IACS-52825 (inhibitor, inhibition; pIC50 7.0; human; PMID 37436942)
- IACS-52825 (inhibitor, inhibition; pKd 8.9; human; PMID 37436942)
- compound 11 [PMID: 26431428] (inhibitor, inhibition, selective; pKi 7.4; human; PMID 26431428)
- compound 16d [Tao et al., 2009] (inhibitor, inhibition; pIC50 9.0; human)

Target: mitogen-activated protein kinase kinase kinase 12
Family: LZK subfamily
Genes: human MAP3K12; mouse Map3k12; rat Map3k12